Streptomycin biosynthesis in Acinetobacter baumannii ATCC 19606 = CIP 70.34 = JCM 6841
Subsystem of Curated model of A. baumannii ATCC 19606 (BioModels MODEL2406250008), a genome-scale metabolic model of Acinetobacter baumannii ATCC 19606 = CIP 70.34 = JCM 6841. It holds 6 reactions and 2 genes.

1. 1D-myo-inositol 3-phosphate phosphohydrolase, EC 3.1.3.25
   H2O + 1D-myo-Inositol 3-phosphate ⇌ Orthophosphate + myo-Inositol  (cytoplasm)
   Genes: PROKKA_01537

2. dTTP:alpha-D-glucose-1-phosphate thymidylyltransferase, EC 2.7.7.24
   D-Glucose 1-phosphate + dTTP → dTDP-glucose + Diphosphate  (cytoplasm)

3. dTDPglucose 4,6-hydro-lyase, EC 4.2.1.46
   dTDP-glucose → dTDP-4-oxo-6-deoxy-D-glucose + H2O  (cytoplasm)

4. dTDP-4-dehydro-6-deoxy-alpha-D-glucose 3,5-epimerase, EC 5.1.3.13
   dTDP-4-oxo-6-deoxy-D-glucose → dTDP-4-dehydro-beta-L-rhamnose  (cytoplasm)

5. dTDP-beta-L-rhamnose:NADP+ 4-oxidoreductase, EC 1.1.1.133
   dTDP-4-dehydro-beta-L-rhamnose + NADPH + H+ → dTDP-L-rhamnose + NADP+  (cytoplasm)

6. L-Arginine:L-arginine antiporter, EC 2.1.4.2
   External L-Arginine [extracellular] + L-Ornithine [cytoplasm] ⇌ L-Arginine [cytoplasm] + External L-Ornithine [extracellular]
   Genes: PROKKA_00185

Genes: PROKKA_01537, PROKKA_00185